MNXR200732: reaction in the MetaNetX namespace

Reaction: bis(L-histidinate)nickel(II) [side 1] + H(+) [side 1] + ADP [side 1] + phosphate [side 1] = bis(L-histidinate)nickel(II) [side 2] + ATP [side 1] + H2O [side 1]
Mass and charge balanced. Transport between compartments.
Compounds:
- bis(L-histidinate)nickel(II) (MNXM1566335; metacycM:CPD0-2714), C12H18N6NiO4, charge 2, SMILES O=C1O~[Ni+2]234(~N[C@H]1CC1=CNC=N1~2)~N[C@@H](CC1=CNC=N1~3)C(=O)O~4
- H(+) (MNXM1; mnx:PROTON), H, charge 1, SMILES [H+]
- ADP (MNXM40333; chebi:456216), C10H12N5O10P2, charge -3, SMILES NC1=NC=NC2=C1N=CN2[C@@H]1O[C@H](COP(=O)([O-])OP(=O)([O-])[O-])[C@@H](O)[C@H]1O
- phosphate (MNXM9; chebi:43474), HO4P, charge -2, SMILES [H]OP(=O)([O-])[O-]
- ATP (MNXM3; chebi:30616), C10H12N5O13P3, charge -4, SMILES NC1=NC=NC2=C1N=CN2[C@@H]1O[C@H](COP(=O)([O-])OP(=O)([O-])OP(=O)([O-])[O-])[C@@H](O)[C@H]1O
- H2O (WATER; mnx:WATER), H2O, charge 0, SMILES [H]O[H]
EC numbers: 7.2.2

The same reaction in each source database:
- MetaCyc TRANS-RXN0-630: bis(L-histidinate)nickel(II) [outside] + ATP [inside] + H2O [inside] => bis(L-histidinate)nickel(II) [inside] + ADP [inside] + phosphate [inside] + H+ [inside]
